A KEGG ortholog group

Functional classification
* KEGG Orthology (KO) > Brite Hierarchies > Protein families: genetic information processing > Transcription factors
* Transcription factors > Prokaryotic type > Helix-turn-helix > GntR family

This ortholog is GntR family transcriptional regulator, amino sugar utilization regulator.
KEGG ortholog K24966
Symbol: gamR

Genes in model organisms
* Bacillus subtilis subsp. subtilis 168: ybgA

Cross-references
* COG: COG2188

References
* Gaugue I et al. Regulation of amino sugar utilization in Bacillus subtilis by the GntR family regulators, NagR and GamR. Mol Microbiol 92:100-15 (2014) PMID:24673833
